glycyl-tRNA synthetase beta chain
KEGG ortholog K01879
Symbol: glyS
EC: 6.1.1.14

## Reactions catalysed
* ATP + Glycine + tRNA(Gly) <=> AMP + Diphosphate + Glycyl-tRNA(Gly) (R03654)

## Pathways
* Aminoacyl-tRNA biosynthesis (map00970)

## Functional classification
* KEGG Orthology (KO) > Brite Hierarchies > Protein families: metabolism > Amino acid related enzymes
* KEGG Orthology (KO) > Brite Hierarchies > Protein families: genetic information processing > Transfer RNA biogenesis
* Enzymes > 6. Ligases > 6.1  Forming carbon-oxygen bonds > 6.1.1  Ligases forming aminoacyl-tRNA and related compounds > 6.1.1.14  glycine---tRNA ligase
* Amino acid related enzymes > Aminoacyl-tRNA synthetase > Class II (C/G)
* Transfer RNA biogenesis > Prokaryotic type > Aminoacyl-tRNA synthetases (AARSs) > Other AARSs
* Aminoacyl-tRNA synthetases [br01613.html] > Aminoacyl-tRNA synthetases in prokaryotes and eukaryotes

## Genes in model organisms
* Escherichia coli K-12 MG1655: glyS
* Bacillus subtilis subsp. subtilis 168: glyS
* Pseudomonas aeruginosa PAO1: glyS
* Synechocystis sp. PCC 6803: glyS

## Cross-references
* COG: COG0751
* GO: 0004820

## References
* Mazauric MH et al. An example of non-conservation of oligomeric structure in prokaryotic aminoacyl-tRNA synthetases. Biochemical and structural properties of glycyl-tRNA synthetase from Thermus thermophilus. Eur J Biochem 241:814-26 (1996) PMID:8944770
